Possible Homo sapiens genes, matched automatically to the figure's text: PAM, CPE, ATOX1, ATP7A, ATP7B
Possible Mus musculus genes, matched automatically to the figure's text: Pam, Cpe, Atox1, Atp7a

Caption: The biosynthetic pathway for a model neuropeptide, neuropeptide Y, is outlined with the necessary enzymatic steps. The key transporters/chaperones involved in providing copper to PAM are indicated. The subcellular locations at which different events occur are indicated.
Paper: PAM and Copper – a Gene/Nutrient Interaction Critical to Nervous System Function. Danielle Bousquet-Moore, et al. J Neurosci Res. ;88(12):2535-2545. PMC3732055, F1
Pathway figure: PAM and Copper – a Gene/Nutrient Interaction Critical to Nervous System Function
